Reaction: 2-oxoglutarate + L-2-acetamido-6-oxoheptanedioate = N-acetyl-(2S,6S)-2,6-diaminopimelate + L-glutamate
Not balanced or not checked.

The same reaction in each source database:
- BiGG: L-Glutamate + N6-Acetyl-LL-2,6-diaminoheptanedioate = 2-Oxoglutarate + N-Acetyl-L-2-amino-6-oxopimelate

Names: N-acetyl-LL-diaminopimelate aminotransferase

Source identifiers: BiGG NALN6_1
MetaNetX MNXR159759
